Organism: Homo sapiens
Source: PhosphoSitePlus regulatory sites

Modified sites with a known effect (3):
- S294 phosphorylation: SNLKRTAsNPKVENE | function: molecular association, regulation; intracellular localization | protein binding: ERK1 iso3 (induced) | note: regulation of myocellular glucose uptake, redulation of insulin-resistance in cardiomyocytes | PMID 26459638; 33090289
- S496 phosphorylation: GDIRRRLsEQLAHTP | function: intracellular localization | note: S496-phosphorylated PIK4CB localizes in the nucleus | PMID 16606619
- T504 phosphorylation: EQLAHTPtAFKRDPE | function: intracellular localization | note: T504-phosphorylated PIK4CB localizes in the nucleus | PMID 16606619

Protein: PI4KB (phosphatidylinositol 4-kinase beta)
Protein type: Carbohydrate Metabolism - inositol phosphate; EC 2.7.1.67; Kinase, lipid; Motility/polarity/chemotaxis
UniProt: Q9UBF8-2
